Pathway: capsanthin biosynthesis
Organism: Citrus sinensis (Sweet orange) (Citrus aurantium var. sinensis)

Class: Carotenoid biosynthesis

Sub-pathway: capsanthin from antheraxanthin
Step 1 of 1: Capsanthin/capsorubin synthase, chromoplastic, gene CCS, UniProt Q9SEA0, EC 5.3.99.8
  all-trans-violaxanthin = all-trans-capsorubin [RHEA:21752]
  all-trans-antheraxanthin = all-trans-capsanthin [RHEA:17373]
  Location: Plastid, chromoplast
  Function: Catalyzes the conversion of the ubiquitous 5,6-epoxycarotenoids, antheraxanthin and violaxanthin, into capsanthin and capsorubin, respectively.
